Reaction: 2-Deoxy-2-fluoroacetamido-beta-D-glucopyranoside + 4-methylumbelliferone = 4-Methylumbelliferyl-2-deoxy-2-fluoroacetamido-beta-D-glucopyranoside + H2O
Not balanced or not checked.
Compounds:
- 2-Deoxy-2-fluoroacetamido-beta-D-glucopyranoside (MNXM165900; sabiorkM:25267)
- 4-methylumbelliferone (MNXM3866; chebi:17224), C10H8O3, charge 0, SMILES CC1=CC(=O)OC2=C1C=CC(O)=C2
- 4-Methylumbelliferyl-2-deoxy-2-fluoroacetamido-beta-D-glucopyranoside (MNXM166429; sabiorkM:25198)
- H2O (WATER; mnx:WATER), H2O, charge 0, SMILES [H]O[H]

The same reaction in each source database:
- SABIO-RK: H2O + 4-Methylumbelliferyl-2-deoxy-2-fluoroacetamido-beta-D-glucopyranoside = 4-Methylumbelliferone + 2-Deoxy-2-fluoroacetamido-beta-D-glucopyranoside

Names: mannosyl-glycoprotein endo-beta-N-acetylglucosaminidase
EC numbers: 3.2.1.96 (mannosyl-glycoprotein endo-beta-N-acetylglucosaminidase)
Source identifiers: SABIO-RK 10355
MetaNetX MNXR129642
